GNPAT (Homo sapiens): relations recorded in PathBank
The pairs below are inferred automatically from reactions and complexes. Any citations are for those, not for the pair itself.

GNPAT catalyses a step that precedes the step catalysed by CPT2 [PMID 44, 1528846, 3955080, 7551818, 7977144, 8214594 and 31 more]; CRAT [PMID 7654220, 7829107, 9459311, 15464416]; SCP2 [PMID 1703300, 8186247, 8656081, 9245689, 9459311, 9536089 and 6 more].